Curated chemical-gene interactions, Comparative Toxicogenomics Database
Organism: Mus musculus

The compound results in increased expression of mRNA:
- Cyp1a1 (PMID 26558468)

Compound: 2-chloro-1,4-benzoquinone (MeSH C107221)
